ModelSEED biochemistry: EC 3.10.1

4 reactions.

H2O + N-Sulfo-D-glucosamine => Sulfate + GLUM
  N-Sulfo-D-glucosamine sulfohydrolase, rxn01441; EC 3.10.1.1; KEGG R01963; Rhea 17881, 17882, 17883, 17884
H2O + N-Sulfo-D-glucosamine => Sulfate + beta-D-Glucosamine
  N-Sulfo-D-glucosamine sulfohydrolase, rxn15286; EC 3.10.1.1; KEGG R01963
H2O + N-sulfo-D-glucosamine => Sulfate + GLUM
  2-desoxy-D-glucoside-2-sulphamate sulphohydrolase (sulphamate sulphohydrolase), rxn20237; EC 3.10.1.1; MetaCyc N-SULFOGLUCOSAMINE-SULFOHYDROLASE-RXN; also called N-sulfo-D-glucosamine sulfohydrolase; N-sulfoglucosamine sulfohydrolase; heparin sulfamidase; sulfoglucosamine sulfamidase
H2O + Cylamic acid => Sulfate + Cyclohexanamine
  Cyclohexylsulfamate sulfohydrolase, rxn01866; EC 3.10.1.2; KEGG R02564; MetaCyc CYCLAMATE-SULFOHYDROLASE-RXN; Rhea 18481, 18482, 18483, 18484; also called cyclamate sulfamatase; cyclamate sulfamidase; cyclamate sulfohydrolase; cyclohexylsulfamate sulfamidase